MNXR180784: phospholipid: diacylglycerol acyltransferase (18:1(11Z))

Reaction: 1,2-Diacyl-sn-glycerol (1-hexadecanoyl,2-(11Z)-octadecenoyl, 16:0/18:1(11Z)) (MNXM145578) + 1-(11Z)-octadecenoyl,2-(11Z)-octadecenoyl-sn-glycerol 3-phosphate (MNXM145833) = Triacylglycerol (16:0/18:1(11Z)/18:1(11Z)) (MNXM728751) + 1-octadec-11-enoyl-sn-glycerol 3-phosphate (MNXM732146)
Not balanced or not checked.
Compounds:
- 1,2-Diacyl-sn-glycerol (1-hexadecanoyl,2-(11Z)-octadecenoyl, 16:0/18:1(11Z)) (MNXM145578; biggM:12dgr16018111Z)
- 1-(11Z)-octadecenoyl,2-(11Z)-octadecenoyl-sn-glycerol 3-phosphate (MNXM145833; biggM:pa18111Z18111Z)
- Triacylglycerol (16:0/18:1(11Z)/18:1(11Z)) (MNXM728751; seedM:cpd30565)
- 1-octadec-11-enoyl-sn-glycerol 3-phosphate (MNXM732146; seedM:cpd15328)

The same reaction in each source database:
- ModelSEED rxn35024 (phospholipid: diacylglycerol acyltransferase (18:1(11Z)); R_PLDAGAT16018111Z18111Z2): 1,2-Diacyl-sn-glycerol (1-hexadecanoyl,2-(11Z)-octadecenoyl, 16:0/18:1(11Z)) + 1-(11Z)-octadecenoyl,2-(11Z)-octadecenoyl-sn-glycerol 3-phosphate = 1-octadec-11-enoyl-sn-glycerol 3-phosphate + Triacylglycerol (16:0/18:1(11Z)/18:1(11Z))
